MNXR143936: reaction in the MetaNetX namespace

Reaction: 7,8-dihydropterin (MNXM50809) = 6-pyruvoyl-5,6,7,8-tetrahydropterin (MNXM722720)
Not balanced or not checked.

The same reaction in each source database:
- MetaCyc RXN-15260: (6R)-6-pyruvoyl-5,6,7,8-tetrahydropterin => 7,8-dihydropterin
- ModelSEED rxn45027: 6-Pyruvoyltetrahydropterin = 7,8-dihydropterin
